EC 1.14.19.16: linoleoyl-lipid DELTA12 conjugase (11E,13Z-forming) (BRENDA)
Synonyms: DELTA12-linoleic acid (1,4)-acyl-lipid-desaturase, Fac, FADX, Pun1
MetaCyc pathways: punicate biosynthesis

Protein:
- FAC (Q84UC0); Trichosanthes kirilowii [Iwabuchi 2003]
- FADX (Q84UB8); Punica granatum [Hornung 2002, Iwabuchi 2003]

Natural substrates and products:
- linoleoyl-[glycerolipid] + ferrocytochrome b5 + O2 + H+ -> (9Z,11E,13Z)-octadeca-9,11,13-trienoyl-[glycerolipid] + ferricytochrome b5 + H2O; Punica granatum, Trichosanthes kirilowii [Hornung 2002, Iwabuchi 2003]

Substrates and products:
- no activity with cis- and trans-vaccenic acid, alpha-linolenic acid and homo-gamma-linolenic acid; Punica granatum [Hornung 2002]
- no activity with oleic acid and palmitoleic acid; Punica granatum, Trichosanthes kirilowii [Iwabuchi 2003]
- the enzyme has both conjugase and DELTA12-oleate desaturase activities; Punica granatum, Trichosanthes kirilowii [Iwabuchi 2003]
- (9Z,12Z)-hexadec-9,12-dienoyl-[glycerolipid] + ferrocytochrome b5 + O2 + H+ -> ?; Punica granatum, Trichosanthes kirilowii [Iwabuchi 2003]
- (9Z,12Z)-octadec-9,12-dienoyl-[glycerolipid] + ferrocytochrome b5 + O2 + H+ -> ?; Punica granatum, Trichosanthes kirilowii [Iwabuchi 2003]
- (9Z,12Z,15Z)-octadec-9,12,15-trienoyl-[glycerolipid] + ferrocytochrome b5 + O2 + H+ -> ?; Punica granatum, Trichosanthes kirilowii [Iwabuchi 2003]

Cofactors:
- cytochrome b5; Punica granatum, Trichosanthes kirilowii [Hornung 2002, Iwabuchi 2003]

Source tissue:
- seed; Punica granatum, Trichosanthes kirilowii [Hornung 2002, Iwabuchi 2003]

Subunits:
- x * 45800, calculated from amino acid sequence; Punica granatum [Hornung 2002]

Molecular weight:
- 45800 Da (x * 45800, calculated from amino acid sequence); Punica granatum [Hornung 2002]

Cloning:
- expressed in Arabidopsis thaliana seeds and in Saccharomyces cerevisiae D452-2 cells; Punica granatum, Trichosanthes kirilowii [Iwabuchi 2003]
- expressed in Saccharomyces cerevisiae strain InvSc1; Punica granatum [Hornung 2002]

Names used:
- DELTA12-linoleic acid (1,4)-acyl-lipid-desaturase; Punica granatum [Hornung 2002]
- Fac; Punica granatum, Trichosanthes kirilowii [Iwabuchi 2003]
- FADX; Punica granatum [Hornung 2002]
- Pun1; Punica granatum [Hornung 2002]

References:
[Hornung 2002] Hornung, E.; Pernstich, C.; Feussner, I. Formation of conjugated DELTA11 DELTA13-double bonds by DELTA12-linoleic acid (1,4)-acyl-lipid-desaturase in pomegranate seeds (2002), Eur. J. Biochem., 269, 4852-4859.
[Iwabuchi 2003] Iwabuchi, M.; Kohno-Murase, J.; Imamura, J. DELTA12-Oleate desaturase-related enzymes associated with formation of conjugated trans-DELTA11, cis-DELTA13 double bonds (2003), J. Biol. Chem., 278, 4603-4610.